Organism: Staphylococcus aureus (strain MSSA476)

Sub-pathway: biotin from 7,8-diaminononanoate
Step 2 of 2: Biotin synthase, gene bioB (SAS2316), UniProt Q6G6P6, EC 2.8.1.6
  (4R,5S)-dethiobiotin + (sulfur carrier)-SH + 2 reduced [2Fe-2S]-[ferredoxin] + 2 S-adenosyl-L-methionine = (sulfur carrier)-H + biotin + 2 5'-deoxyadenosine + 2 L-methionine + 2 oxidized [2Fe-2S]-[ferredoxin] [RHEA:22060]
  Cofactors: [4Fe-4S] cluster, [2Fe-2S] cluster
  Function: Catalyzes the conversion of dethiobiotin (DTB) to biotin by the insertion of a sulfur atom into dethiobiotin via a radical-based mechanism.
  Evidence for the pathway: by sequence model

Pathway: biotin biosynthesis (cofactor biosynthesis) in Staphylococcus aureus (strain MSSA476).
